# TNNI2 gain of function mutation
KEGG variant 7136v1, Homo sapiens
Type: Gain of function
Gene: TNNI2  troponin I2, fast skeletal type

Variations
* mutations; OmimVar: 191043

Networks
* Cytoskeleton in muscle cells (nt06539)

Diseases
* Distal arthrogryposis (H00811)

References
* Robinson P et al. Mutations in fast skeletal troponin I, troponin T, and beta-tropomyosin that cause distal arthrogryposis all increase contractile function. FASEB J 21:896-905 (2007) doi:10.1096/fj.06-6899com
* Zhu X et al. A gain-of-function mutation in Tnni2 impeded bone development through increasing Hif3a expression in DA2B mice. PLoS Genet 10:e1004589 (2014) doi:10.1371/journal.pgen.1004589
